Organism: Bacillus anthracis (strain CDC 684 / NRRL 3495)

Sub-pathway: heme O from protoheme
Step 1 of 1: Protoheme IX farnesyltransferase, gene ctaB (BAMEG_4198), UniProt C3LI11, EC 2.5.1.141
  heme b + (2E,6E)-farnesyl diphosphate + H2O = Fe(II)-heme o + diphosphate [RHEA:28070]
  Location: Cell membrane; Multi-pass membrane protein
  Function: Converts heme B (protoheme IX) to heme O by substitution of the vinyl group on carbon 2 of heme B porphyrin ring with a hydroxyethyl farnesyl side group.
  Evidence for the pathway: by sequence model

Pathway: heme O biosynthesis (porphyrin-containing compound metabolism) in Bacillus anthracis (strain CDC 684 / NRRL 3495).
